Target: KMT2C
Organism: Homo sapiens
Identifier: Q8NEZ4
Protein name: Histone-lysine N-methyltransferase 2C

Regulation collected from pathway and interaction resources:
1. BIRC6+RPS27A complex activates KMT2C [SIGNOR; PMID 34199813]
2. BIRC6+UBA52 complex activates KMT2C [SIGNOR; PMID 34199813]
3. BIRC6+UBB complex activates KMT2C [SIGNOR; PMID 34199813]
4. BIRC6+UBC complex activates KMT2C [SIGNOR; PMID 34199813]
5. RPS27A+UBE2A complex activates KMT2C [SIGNOR; PMID 34199813]
6. RPS27A+UBE2B complex activates KMT2C [SIGNOR; PMID 34199813]
7. RPS27A+UBE2C complex activates KMT2C [SIGNOR; PMID 34199813]
8. RPS27A+UBE2D1 complex activates KMT2C [SIGNOR; PMID 34199813]
9. RPS27A+UBE2D2 complex activates KMT2C [SIGNOR; PMID 34199813]
10. RPS27A+UBE2D3 complex activates KMT2C [SIGNOR; PMID 34199813]
11. RPS27A+UBE2D4 complex activates KMT2C [SIGNOR; PMID 34199813]
12. RPS27A+UBE2E1 complex activates KMT2C [SIGNOR; PMID 34199813]
13. RPS27A+UBE2E2 complex activates KMT2C [SIGNOR; PMID 34199813]
14. RPS27A+UBE2E3 complex activates KMT2C [SIGNOR; PMID 34199813]
15. RPS27A+UBE2G1 complex activates KMT2C [SIGNOR; PMID 34199813]
16. RPS27A+UBE2G2 complex activates KMT2C [SIGNOR; PMID 34199813]
17. RPS27A+UBE2H complex activates KMT2C [SIGNOR; PMID 34199813]
18. RPS27A+UBE2I complex activates KMT2C [SIGNOR; PMID 34199813]
19. RPS27A+UBE2J1 complex activates KMT2C [SIGNOR; PMID 34199813]
20. RPS27A+UBE2J2 complex activates KMT2C [SIGNOR; PMID 34199813]
21. RPS27A+UBE2K complex activates KMT2C [SIGNOR; PMID 34199813]
22. RPS27A+UBE2L3 complex activates KMT2C [SIGNOR; PMID 34199813]
23. RPS27A+UBE2L5 complex activates KMT2C [SIGNOR; PMID 34199813]
24. RPS27A+UBE2L6 complex activates KMT2C [SIGNOR; PMID 34199813]
25. RPS27A+UBE2M complex activates KMT2C [SIGNOR; PMID 34199813]
26. RPS27A+UBE2N complex activates KMT2C [SIGNOR; PMID 34199813]
27. RPS27A+UBE2NL complex activates KMT2C [SIGNOR; PMID 34199813]
28. RPS27A+UBE2Q1 complex activates KMT2C [SIGNOR; PMID 34199813]
29. RPS27A+UBE2Q2 complex activates KMT2C [SIGNOR; PMID 34199813]
30. RPS27A+UBE2R2 complex activates KMT2C [SIGNOR; PMID 34199813]
31. RPS27A+UBE2S complex activates KMT2C [SIGNOR; PMID 34199813]
32. RPS27A+UBE2T complex activates KMT2C [SIGNOR; PMID 34199813]
33. RPS27A+UBE2U complex activates KMT2C [SIGNOR; PMID 34199813]
34. RPS27A+UBE2V1 complex activates KMT2C [SIGNOR; PMID 34199813]
35. RPS27A+UBE2V2 complex activates KMT2C [SIGNOR; PMID 34199813]
36. RPS27A+UBE2W complex activates KMT2C [SIGNOR; PMID 34199813]
37. RPS27A+UBE2Z complex activates KMT2C [SIGNOR; PMID 34199813]
38. UBA52+UBE2A complex activates KMT2C [SIGNOR; PMID 34199813]
39. UBA52+UBE2B complex activates KMT2C [SIGNOR; PMID 34199813]
40. UBA52+UBE2C complex activates KMT2C [SIGNOR; PMID 34199813]
41. UBA52+UBE2D1 complex activates KMT2C [SIGNOR; PMID 34199813]
42. UBA52+UBE2D2 complex activates KMT2C [SIGNOR; PMID 34199813]
43. UBA52+UBE2D3 complex activates KMT2C [SIGNOR; PMID 34199813]
44. UBA52+UBE2D4 complex activates KMT2C [SIGNOR; PMID 34199813]
45. UBA52+UBE2E1 complex activates KMT2C [SIGNOR; PMID 34199813]
46. UBA52+UBE2E2 complex activates KMT2C [SIGNOR; PMID 34199813]
47. UBA52+UBE2E3 complex activates KMT2C [SIGNOR; PMID 34199813]
48. UBA52+UBE2G1 complex activates KMT2C [SIGNOR; PMID 34199813]
49. UBA52+UBE2G2 complex activates KMT2C [SIGNOR; PMID 34199813]
50. UBA52+UBE2H complex activates KMT2C [SIGNOR; PMID 34199813]
51. UBA52+UBE2I complex activates KMT2C [SIGNOR; PMID 34199813]
52. UBA52+UBE2J1 complex activates KMT2C [SIGNOR; PMID 34199813]
53. UBA52+UBE2J2 complex activates KMT2C [SIGNOR; PMID 34199813]
54. UBA52+UBE2K complex activates KMT2C [SIGNOR; PMID 34199813]
55. UBA52+UBE2L3 complex activates KMT2C [SIGNOR; PMID 34199813]
56. UBA52+UBE2L5 complex activates KMT2C [SIGNOR; PMID 34199813]
57. UBA52+UBE2L6 complex activates KMT2C [SIGNOR; PMID 34199813]
58. UBA52+UBE2M complex activates KMT2C [SIGNOR; PMID 34199813]
59. UBA52+UBE2N complex activates KMT2C [SIGNOR; PMID 34199813]
60. UBA52+UBE2NL complex activates KMT2C [SIGNOR; PMID 34199813]
61. UBA52+UBE2Q1 complex activates KMT2C [SIGNOR; PMID 34199813]
62. UBA52+UBE2Q2 complex activates KMT2C [SIGNOR; PMID 34199813]
63. UBA52+UBE2R2 complex activates KMT2C [SIGNOR; PMID 34199813]
64. UBA52+UBE2S complex activates KMT2C [SIGNOR; PMID 34199813]
65. UBA52+UBE2T complex activates KMT2C [SIGNOR; PMID 34199813]
66. UBA52+UBE2U complex activates KMT2C [SIGNOR; PMID 34199813]
67. UBA52+UBE2V1 complex activates KMT2C [SIGNOR; PMID 34199813]
68. UBA52+UBE2V2 complex activates KMT2C [SIGNOR; PMID 34199813]
69. UBA52+UBE2W complex activates KMT2C [SIGNOR; PMID 34199813]
70. UBA52+UBE2Z complex activates KMT2C [SIGNOR; PMID 34199813]
71. UBB+UBE2A complex activates KMT2C [SIGNOR; PMID 34199813]
72. UBB+UBE2B complex activates KMT2C [SIGNOR; PMID 34199813]
73. UBB+UBE2C complex activates KMT2C [SIGNOR; PMID 34199813]
74. UBB+UBE2D1 complex activates KMT2C [SIGNOR; PMID 34199813]
75. UBB+UBE2D2 complex activates KMT2C [SIGNOR; PMID 34199813]
76. UBB+UBE2D3 complex activates KMT2C [SIGNOR; PMID 34199813]
77. UBB+UBE2D4 complex activates KMT2C [SIGNOR; PMID 34199813]
78. UBB+UBE2E1 complex activates KMT2C [SIGNOR; PMID 34199813]
79. UBB+UBE2E2 complex activates KMT2C [SIGNOR; PMID 34199813]
80. UBB+UBE2E3 complex activates KMT2C [SIGNOR; PMID 34199813]
81. UBB+UBE2G1 complex activates KMT2C [SIGNOR; PMID 34199813]
82. UBB+UBE2G2 complex activates KMT2C [SIGNOR; PMID 34199813]
83. UBB+UBE2H complex activates KMT2C [SIGNOR; PMID 34199813]
84. UBB+UBE2I complex activates KMT2C [SIGNOR; PMID 34199813]
85. UBB+UBE2J1 complex activates KMT2C [SIGNOR; PMID 34199813]
86. UBB+UBE2J2 complex activates KMT2C [SIGNOR; PMID 34199813]
87. UBB+UBE2K complex activates KMT2C [SIGNOR; PMID 34199813]
88. UBB+UBE2L3 complex activates KMT2C [SIGNOR; PMID 34199813]
89. UBB+UBE2L5 complex activates KMT2C [SIGNOR; PMID 34199813]
90. UBB+UBE2L6 complex activates KMT2C [SIGNOR; PMID 34199813]
91. UBB+UBE2M complex activates KMT2C [SIGNOR; PMID 34199813]
92. UBB+UBE2N complex activates KMT2C [SIGNOR; PMID 34199813]
93. UBB+UBE2NL complex activates KMT2C [SIGNOR; PMID 34199813]
94. UBB+UBE2Q1 complex activates KMT2C [SIGNOR; PMID 34199813]
95. UBB+UBE2Q2 complex activates KMT2C [SIGNOR; PMID 34199813]
96. UBB+UBE2R2 complex activates KMT2C [SIGNOR; PMID 34199813]
97. UBB+UBE2S complex activates KMT2C [SIGNOR; PMID 34199813]
98. UBB+UBE2T complex activates KMT2C [SIGNOR; PMID 34199813]
99. UBB+UBE2U complex activates KMT2C [SIGNOR; PMID 34199813]
100. UBB+UBE2V1 complex activates KMT2C [SIGNOR; PMID 34199813]
101. UBB+UBE2V2 complex activates KMT2C [SIGNOR; PMID 34199813]
102. UBB+UBE2W complex activates KMT2C [SIGNOR; PMID 34199813]
103. UBB+UBE2Z complex activates KMT2C [SIGNOR; PMID 34199813]
104. UBC+UBE2A complex activates KMT2C [SIGNOR; PMID 34199813]
105. UBC+UBE2B complex activates KMT2C [SIGNOR; PMID 34199813]
106. UBC+UBE2C complex activates KMT2C [SIGNOR; PMID 34199813]
107. UBC+UBE2D1 complex activates KMT2C [SIGNOR; PMID 34199813]
108. UBC+UBE2D2 complex activates KMT2C [SIGNOR; PMID 34199813]
109. UBC+UBE2D3 complex activates KMT2C [SIGNOR; PMID 34199813]
110. UBC+UBE2D4 complex activates KMT2C [SIGNOR; PMID 34199813]
111. UBC+UBE2E1 complex activates KMT2C [SIGNOR; PMID 34199813]
112. UBC+UBE2E2 complex activates KMT2C [SIGNOR; PMID 34199813]
113. UBC+UBE2E3 complex activates KMT2C [SIGNOR; PMID 34199813]
114. UBC+UBE2G1 complex activates KMT2C [SIGNOR; PMID 34199813]
115. UBC+UBE2G2 complex activates KMT2C [SIGNOR; PMID 34199813]
116. UBC+UBE2H complex activates KMT2C [SIGNOR; PMID 34199813]
117. UBC+UBE2I complex activates KMT2C [SIGNOR; PMID 34199813]
118. UBC+UBE2J1 complex activates KMT2C [SIGNOR; PMID 34199813]
119. UBC+UBE2J2 complex activates KMT2C [SIGNOR; PMID 34199813]
120. UBC+UBE2K complex activates KMT2C [SIGNOR; PMID 34199813]
121. UBC+UBE2L3 complex activates KMT2C [SIGNOR; PMID 34199813]
122. UBC+UBE2L5 complex activates KMT2C [SIGNOR; PMID 34199813]
123. UBC+UBE2L6 complex activates KMT2C [SIGNOR; PMID 34199813]
124. UBC+UBE2M complex activates KMT2C [SIGNOR; PMID 34199813]
125. UBC+UBE2N complex activates KMT2C [SIGNOR; PMID 34199813]
126. UBC+UBE2NL complex activates KMT2C [SIGNOR; PMID 34199813]
127. UBC+UBE2Q1 complex activates KMT2C [SIGNOR; PMID 34199813]
128. UBC+UBE2Q2 complex activates KMT2C [SIGNOR; PMID 34199813]
129. UBC+UBE2R2 complex activates KMT2C [SIGNOR; PMID 34199813]
130. UBC+UBE2S complex activates KMT2C [SIGNOR; PMID 34199813]
131. UBC+UBE2T complex activates KMT2C [SIGNOR; PMID 34199813]
132. UBC+UBE2U complex activates KMT2C [SIGNOR; PMID 34199813]
133. UBC+UBE2V1 complex activates KMT2C [SIGNOR; PMID 34199813]
134. UBC+UBE2V2 complex activates KMT2C [SIGNOR; PMID 34199813]
135. UBC+UBE2W complex activates KMT2C [SIGNOR; PMID 34199813]
136. UBC+UBE2Z complex activates KMT2C [SIGNOR; PMID 34199813]
137. AR (Androgen receptor) regulates transcription of KMT2C [HTRIdb; PMID 20610535]
138. FOXP3 (Forkhead box protein P3) regulates transcription of KMT2C [HTRIdb; PMID 20554955]
139. hsa-miR-130b-3p targets the mRNA of KMT2C [miRTarBase; PMID 32660626]
140. HOTAIR acts on KMT2C [ncRDeathDB; PMID 23375982]
141. Binding partners, no direction known: ASH2L [HINT, IntAct; PMID 12482968, 17500065, 23870121, 26324722, 26886794, 27563068, 31485071, 33961781, 36108631]; JUN [SPIKE; PMID 20936779]; MAPK14 [ELM, SPIKE; PMID 26538579, 20936779]; NCOA6 [HINT, IntAct; PMID 12482968, 17021013, 19047629, 19433796, 23870121]; WDR5 [ELM, HINT, IntAct, Lit-BM-17; PMID 22266653, 22665483, 17500065, 26324722, 27563068, 31485071, 27705803]

Intercellular roles and location: intracellular, receptor